Regulon: Rgg regulon
Species: Streptococcus gallolyticus UCN34
Database: RegPrecise 3
Biological process: Cell wall metabolism
Regulator family: XRE
Regulator locus tag: GALLO_1056, GALLO_1054
Regulog: Rgg - Streptococcaceae
Regulator type: Transcription factor
Regulation mode: activator
Size: 3 genes in 3 operons
Method: comparative genomics reconstruction; positions are relative to the first gene's start codon

Regulated operons:
- dsg. Site: ACTTGAATATATTCAACA at -80 (score 5.6). Genes: dsg (GALLO_1186): Predicted sugar efflux protein.
- rgg. Site: TTTTGCATTAATGCAAAA at -134 (score 5.3). Genes: rgg (GALLO_1054): Glucosyltransferase transcriptional regulator, MutR family.
- rgg. Site: TATTACATATATGCAATT at -38 (score 5.8). Genes: rgg (GALLO_1056): Glucosyltransferase transcriptional regulator, MutR family.
